MNXR156098: 3 hydroxyacyl CoA dehydratase 3 hydroxy 4 acetylthiobutanoyl CoA

Reaction: 3 Hydroxy 4 acetylthiobutanyl CoA (MNXM1091757) = 4 acetylthiobut 2 enoyl CoA (MNXM1091951) + H2O (WATER)
Not balanced or not checked.

The same reaction in each source database:
- BiGG ECOAH24 (3 hydroxyacyl CoA dehydratase 3 hydroxy 4 acetylthiobutanoyl CoA): 3 Hydroxy 4 acetylthiobutanyl CoA = H2O H2O + 4 acetylthiobut 2 enoyl CoA
